MNXR179244: Penicillin G efflux transport

Reaction: PMF [side 1] + penicillin G [side 2] = PMF [side 2] + penicillin G [side 1]
Mass and charge balanced. Transport between compartments.

The same reaction in each source database:
- ModelSEED rxn30512 (Penicillin G efflux transport; PENGt): H+ [outside] + Penicillin G [inside] = H+ [inside] + Penicillin G [outside]
